Organism: Leptospira interrogans serogroup Icterohaemorrhagiae serovar copenhageni (strain Fiocruz L1-130)

Sub-pathway: 1-deoxy-D-xylulose 5-phosphate from D-glyceraldehyde 3-phosphate and pyruvate
Step 1 of 1: 1-deoxy-D-xylulose-5-phosphate synthase, gene dxs (LIC_10863), UniProt Q72U01, EC 2.2.1.7
  D-glyceraldehyde 3-phosphate + pyruvate + H(+) = 1-deoxy-D-xylulose 5-phosphate + CO2 [RHEA:12605]
  Cofactors: Mg(2+), thiamine diphosphate
  Function: Catalyzes the acyloin condensation reaction between C atoms 2 and 3 of pyruvate and glyceraldehyde 3-phosphate to yield 1-deoxy-D-xylulose-5-phosphate (DXP).
  Evidence for the pathway: by sequence model

Pathway: 1-deoxy-D-xylulose 5-phosphate biosynthesis (metabolic intermediate biosynthesis) in Leptospira interrogans serogroup Icterohaemorrhagiae serovar copenhageni (strain Fiocruz L1-130).
